Organism: Desulfovibrio piger ATCC 29098
Source: RegPrecise 3
Regulator type: Transcription factor
Size: 4 genes in 2 operons
Method: comparative genomics reconstruction; positions are relative to the first gene's start codon

Regulated operons:
- DESPIG_02849-DESPIG_02850-DESPIG_02851. Sites: GGGTGCAAAAATGCATCA at -332 (score 5.3); TGATGCATTTTAGCATCA at -208 (score 5.2); AGGCGCAGATTTGCATCA at -157 (score 4.9); TGTTACAAAAATGGCACA at -89 (score 4.4). Genes: DESPIG_02849: Pyruvate formate-lyase (EC 2.3.1.54); DESPIG_02850: Pyruvate formate-lyase activating enzyme (EC 1.97.1.4); DESPIG_02851: PAS modulated sigma54 specific transcriptional regulator, Fis family.
- DESPIG_02848. Sites: TGTGCCATTTTTGTAACA at -424 (score 4.4); TGATGCAAATCTGCGCCT at -356 (score 4.9); TGATGCTAAAATGCATCA at -305 (score 5.2); TGATGCATTTTTGCACCC at -181 (score 5.3). Genes: DESPIG_02848: amidohydrolase family protein.

Regulon: DVU2827 regulon
Biological process: Pyruvate metabolism
Regulator family: Fis
Regulator locus tag: DESPIG_02851
Regulog: DVU2827 - Desulfovibrionales
